Ugt2b37 (MGI:MGI:2148239)
Organism: Mus musculus
Type: Gene Ontology causal activity model

Other statements:
- Ugt2b37 (located in mitochondrial inner membrane) [high throughput direct assay: PMID 12865426]